Text mining of the figure suggests these Homo sapiens genes: GLA, MMP2, MMP9, ICAM1, VCAM1

Caption: Alterations of polyunsaturated fatty acids metabolic pathways in AAD. The classification, formation of polyunsaturated fatty acids and their function in AAD. Decreased concentrations of AA, EPA and DHA lead to the occurrence of proinflammatory events in AAD. Abbreviations: AA, arachidonic acid; DHA, docosahexaenoic acid; EPA, eicosapentaenoic acid; ECs, endothelial cells; Treg, regulatory T cells; GLA, gamma linolenic acid; DGLA, dihomo gamma linolenic acid; PGs, prostaglandins; COX, cyclooxygenase; LPS, lipopolysaccharide; MMP2, matrix metalloproteinase 2; MMP9, matrix metalloproteinase 9; VCAM-1, vascular cell adhesion molecule 1; ICAM-1, intercellular adhesion factor 1; MCP-1, monocyte chemoattractant protein 1
Paper: Targeting metabolism in aortic aneurysm and dissection: from basic research to clinical applications. Qi Wang, et al. Int J Biol Sci. 2023;19(12). PMC10411465, F4
Pathway figure: Alterations of polyunsaturated fatty acids metabolic pathways in AAD
